A KEGG ortholog group

Pathways:
* beta-Lactam resistance (map01501)

Modules:
* Methicillin resistance (M00625)

Functional classification:
* KEGG Orthology (KO) > Brite Hierarchies > Protein families: genetic information processing > Transcription factors
* KEGG Orthology (KO) > Brite Hierarchies > Protein families: signaling and cellular processes > Antimicrobial resistance genes
* Transcription factors > Prokaryotic type > Helix-turn-helix > Other families
* Antimicrobial resistance genes > Gene sets > beta-Lactam resistance modules > Methicillin resistance

The ortholog described above: BlaI family transcriptional regulator, methicillin resistance regulatory protein
KEGG ortholog K02546
Symbol: mecI

Cross-references:
* COG: COG3682

References:
* Sala C et al. Genome-wide regulon and crystal structure of BlaI (Rv1846c) from Mycobacterium tuberculosis. Mol Microbiol 71:1102-16 (2009) doi:10.1111/j.1365-2958.2008.06583.x
* Amoroso A et al. A peptidoglycan fragment triggers beta-lactam resistance in Bacillus licheniformis. PLoS Pathog 8:e1002571 (2012) doi:10.1371/journal.ppat.1002571
* Blazquez B et al. Regulation of the expression of the beta-lactam antibiotic-resistance determinants in methicillin-resistant Staphylococcus aureus (MRSA). Biochemistry 53:1548-50 (2014) doi:10.1021/bi500074w
